# T14P4.6 {ECO:0000313|EMBL:AEE27455.1}, (Phospholipase A1 PLIP2, chloroplastic, F4HXL0), Arabidopsis thaliana

Lipid metabolism enzyme curated in SwissLipids (SLP:000001917). Curated reactions: 6.

1. 1-hexadecanoyl-2-(9Z-octadecenoyl)-sn-glycero-3-phosphocholine + H2O => 2-(9Z-octadecenoyl)-sn-glycero-3-phosphocholine + hexadecanoate + H+ (RHEA:38784)
2. 1 1,2-di-(9Z-octadecenoyl)-sn-glycero-3-phosphocholine + 1 H2O => 1 2-(9Z-octadecenoyl)-sn-glycero-3-phosphocholine + 1 H+ + 1 (9Z)-octadecenoate (RHEA:56449)
3. 1-octadecanoyl-2-(9Z-octadecenoyl)-sn-glycero-3-phosphocholine + H2O => 2-(9Z-octadecenoyl)-sn-glycero-3-phosphocholine + H+ + octadecanoate (RHEA:40824)
4. 1 1-octadecanoyl-2-(9Z,12Z)-octadecadienoyl-sn-glycero-3-phosphocholine + 1 H2O => 1 H+ + 1 2-(9Z,12Z-octadecadienoyl)-sn-glycero-3-phosphocholine + 1 octadecanoate (RHEA:56637)
5. 1 1,2-dilinoleoyl-sn-glycero-3-phosphocholine + 1 H2O => 1 H+ + 1 2-(9Z,12Z-octadecadienoyl)-sn-glycero-3-phosphocholine + 1 (9Z,12Z)-octadecadienoate (RHEA:56641)
6. 1-(9Z-octadecenoyl)-2-hexadecanoyl-sn-glycero-3-phosphocholine + H2O => (9Z)-octadecenoate + 2-hexadecanoyl-sn-glycero-3-phosphocholine + H+ (RHEA:38788)